# 3-Chloro-L-alanine
KEGG compound C02635

Properties
* Formula: C3H6ClNO2
* Exact mass: 123.0087
* Mol weight: 123.54

Reactions
* Cl- + Pyruvate + Ammonia <=> 3-Chloro-L-alanine + H2O (R01032)
* 3-Chloro-L-alanine + Thioglycolate <=> S-Carboxymethyl-L-cysteine + Cl- (R04003, EC 4.5.1.5)

Cross-references
* PubChem: 5615
* ChEBI: 17403
* PDB-CCD: C22[PDBj]
* NIKKAJI: J51.818B
